Caption: Proposed biosynthetic pathway to creosote bush (L. tridentata) lignans.
Paper: (+)-Larreatricin hydroxylase, an enantio-specific polyphenol oxidase from the creosote bush (Larrea tridentata). Man-Ho Cho, et al. Proc Natl Acad Sci U S A. 2003 Sep 16;100(19):10641-10646. PMC196857, F1
Pathway figure: Proposed biosynthetic pathway to creosote bush (L
